Curated chemical-gene interactions, Comparative Toxicogenomics Database
Organism: Mus musculus

Interactions in context:
- the compound inhibits the reaction [Cadmium Chloride results in increased activity of ALAD protein] (PMID 23038000)
- the compound inhibits the reaction [Cadmium Chloride results in increased expression of IFNG protein] (PMID 23038000)
- the compound inhibits the reaction [Cadmium Chloride results in decreased expression of IL10 protein] (PMID 23038000)
- the compound inhibits the reaction [Cadmium Chloride results in increased expression of IL6 protein] (PMID 23038000)
- the compound inhibits the reaction [Cadmium Chloride results in increased activity of MPO protein] (PMID 23038000)
- the compound inhibits the reaction [Cadmium Chloride results in increased expression of TNF protein] (PMID 23038000)

Compound: butane-2,3-dione thiosemicarbazone oxime (MeSH C578612)
